The extrinsic apoptosis pathway
Regulation of Cell Death by Transfer RNA. Ya-Ming Hou, et al. Antioxid Redox Signal. 2013 Aug 20;19(6):583-594. PMC3717200, F1

The extrinsic apoptosis pathway. Engagement of death receptors (e.g., Fas, also known as CD95) by their cognate ligands (e.g., Fas/CD95 ligand) leads to the recruitment of the adaptor protein FADD. FADD in turn recruits procaspase-8, procaspase-10 (not shown), and a caspase-8/10-like molecule c-FLIP. These proteins form the DISC, in which procaspase-8 (and procaspase-10) becomes activated through an autoproteolytic cleavage. The active caspase-8 then cleaves and activates the effector caspases, caspase-3 and caspase-7. DISC, death-inducing signaling complex.

Possible Homo sapiens genes, matched automatically to the figure's text: FAS, FADD
